Ortholog: ferric-chelate reductase
KEGG ortholog K00521
EC: 1.16.1.7

## Genes in model organisms
  Arabidopsis thaliana (thale cress): FRO2, FRO1, FRO3, FRO4, FRO5, FRO6, FRO7, FRO8
  Oryza sativa japonica (Japanese rice): 0sFRO1, 4336754
